Actinorhodin-Intermediate-3 (cpd22299) in ModelSEED biochemistry

formula C30H40N3O14PR2S, charge 0; SMILES *[NH2+][C@@H](COP(=O)([O-])OCC(C)(C)[C@@H](O)C(=O)NCCC(=O)NCCSC(=O)CC(=O)CC(=O)Cc1cccc(O)c1C(=O)CC(C)=O)C(*)=O

Synonyms: a (3'-hydroxy-2'-(3''-oxobutanoyl)phenyl)-3,5-dioxohexanethioate-[PKS-acp]; an S-ACP 6-(3'-hydroxy-2'-(3''-oxobutanoyl)phenyl)-3,5-dioxohexanethioate; intermediate 3

MetaCyc Actinorhodin-Intermediate-3

Formed in:
- Actinorhodin-Intermediate-2 <=> 2 H2O + Actinorhodin-Intermediate-3 (rxn26492, EC 4.2.1.-)
Consumed in:
- Actinorhodin-Intermediate-3 <=> H2O + 4-(3'-acetyl-5'-hydroxy-4'-oxo-1',4'-dihydronapthalen-2'-yl)-3-oxobutanoate + Polyketide-ACP-Proteins (rxn26493, EC 4.-.-.-)
- Actinorhodin-Intermediate-3 <=> H2O + Actinorhodin-Intermediate-4 (rxn43184)